sfrp5 (ZFIN:ZDB-GENE-011108-2)
GO-CAM causal activity model. Organism: Danio rerio.

Annotated activities:
- sfrp5 acts causally upstream of or within forebrain development [direct assay: PMID 17222974]
- sfrp5 acts causally upstream of or within positive regulation of BMP signaling pathway [genetic interaction: PMID 24457098]
- sfrp5 acts causally upstream of or within liver morphogenesis [mutant phenotype: PMID 23638093]
- sfrp5 acts causally upstream of or within embryonic retina morphogenesis in camera-type eye [genetic interaction: PMID 24457098]
- sfrp5 acts causally upstream of or within positive regulation of Wnt signaling pathway [genetic interaction: PMID 24457098]
- sfrp5 acts causally upstream of or within closure of optic fissure [genetic interaction: PMID 24457098]
- sfrp5 acts causally upstream of or within endodermal digestive tract morphogenesis [mutant phenotype: PMID 23638093]
- sfrp5 acts causally upstream of or within regulation of Wnt signaling pathway (part of digestive tract morphogenesis) [genetic interaction: PMID 23638093]
- sfrp5 acts causally upstream of or within eye development [genetic interaction: PMID 16854974]